Pathway figure: Our first-generation synthetic pathway toward artificial glutamate analogs
Paper: Improved synthesis and in vitro/in vivo activities of natural product-inspired, artificial glutamate analogs. Masato Oikawa, et al. Bioorg Med Chem. ;18(11):3795-3804. PMC2901232, SF1
